Regulator: PRMT7 (protein arginine methyltransferase 7)
Species: Homo sapiens
Database: CollecTRI2
Regulator class: candidate transcription cofactor
Content: signed links from curated resources and from text mining of abstracts (ExTRI2); counts in brackets are statements of an increase or a decrease

Activated targets (20):
- HSPA4 (heat shock protein family A (Hsp70) member 4): ExTRI2; PMID 32409666
- RAP1A (RAP1A, member of RAS oncogene family): ExTRI2; PMID 35288557
- GLDC (glycine decarboxylase): ExTRI2; PMID 35508169
- MMP9 (matrix metallopeptidase 9): ExTRI2 (2 up, 0 down); PMID 25605249
- MYC (MYC proto-oncogene, bHLH transcription factor): ExTRI2; PMID 31926310
- HCN1 (hyperpolarization activated cyclic nucleotide gated potassium channel 1): ExTRI2; PMID 32269286
- FOXM1 (forkhead box M1): ExTRI2 (2 up, 0 down); PMID 34497269
- PPARGC1A (PPARG coactivator 1 alpha): ExTRI2 (3 up, 0 down); PMID 27207521, 36535003
- DNMT1 (DNA methyltransferase 1): ExTRI2; PMID 35354055
- SOX2 (SRY-box transcription factor 2): ExTRI2; PMID 29378844
- MAPK14 (mitogen-activated protein kinase 14): ExTRI2; PMID 27207521
- MYOD1 (myogenic differentiation 1): ExTRI2 (2 up, 0 down); PMID 31243342
- SHANK2 (SH3 and multiple ankyrin repeat domains 2): ExTRI2; PMID 32844749
- SHANK3 (SH3 and multiple ankyrin repeat domains 3): ExTRI2; PMID 32269286
- POU5F1 (POU class 5 homeobox 1): ExTRI2; PMID 29378844
- HSPA5 (heat shock protein family A (Hsp70) member 5): ExTRI2; PMID 30147338
- ATF2 (activating transcription factor 2): ExTRI2; PMID 27207521
- ADGRG1 (adhesion G protein-coupled receptor G1): ExTRI2; PMID 29108230
- MYOG (myogenin): ExTRI2 (2 up, 0 down); PMID 31243342
- GLI2 (GLI family zinc finger 2): ExTRI2; PMID 32859041, 31000813

Repressed targets (16):
- CTNNB1 (catenin beta 1): ExTRI2 (0 up, 2 down); PMID 35089423, 31926310
- POLD1 (DNA polymerase delta 1, catalytic subunit): ExTRI2; PMID 22761421
- APEX2 (apurinic/apyrimidinic endodeoxyribonuclease 2): ExTRI2; PMID 22761421
- CDKN1A (cyclin dependent kinase inhibitor 1A): ExTRI2 (0 up, 2 down); PMID 26854227, 31000813
- MIR221 (microRNA 221): ExTRI2; PMID 29378844
- RIGI (RNA sensor RIG-I): ExTRI2; PMID 35354055
- NANOG (Nanog homeobox): ExTRI2 (1 up, 1 down); PMID 29378844, 31732298
- SMN2 (survival of motor neuron 2, centromeric): ExTRI2 (0 up, 2 down); PMID 37724723
- IFIH1 (interferon induced with helicase C domain 1): ExTRI2; PMID 35354055
- ALKBH5 (alkB homolog 5, RNA demethylase): ExTRI2; PMID 22761421
- NALCN (sodium leak channel, non-selective): ExTRI2 (0 up, 2 down); PMID 31601786
- CDH1 (cadherin 1): ExTRI2; PMID 28188177
- POLD2 (DNA polymerase delta 2, accessory subunit): ExTRI2; PMID 22761421
- PTEN (phosphatase and tensin homolog): ExTRI2 (1 up, 2 down); PMID 37781082
- BCL6 (BCL6 transcription repressor): ExTRI2; PMID 26179907
- DNMT3B (DNA methyltransferase 3 beta): ExTRI2; PMID 26854227

Targets with no sign in the literature, given a positive sign by the database's default rules (13):
- CEBPB (CCAAT enhancer binding protein beta): ExTRI2; PMID 31371025
- AKT1 (AKT serine/threonine kinase 1): ExTRI2; PMID 37541527
- RPS23 (ribosomal protein S23): ExTRI2; PMID 33927350
- IRF4 (interferon regulatory factor 4): ExTRI2; PMID 26179907
- MAT2A (methionine adenosyltransferase 2A): ExTRI2; PMID 37030326
- TGFB1 (transforming growth factor beta 1): ExTRI2; PMID 33008598
- MRPS23 (mitochondrial ribosomal protein S23): ExTRI2; PMID 33927350
- PPARG (peroxisome proliferator activated receptor gamma): ExTRI2; PMID 31371025
- SCN11A (sodium voltage-gated channel alpha subunit 11): ExTRI2; PMID 34326297
- PRDM1 (PR/SET domain 1): ExTRI2; PMID 26179907
- FBL (fibrillarin rRNA 2'-O-methyltransferase): ExTRI2; PMID 15494416
- YAP1 (Yes1 associated transcriptional regulator): ExTRI2; PMID 37541527
- GLI1 (GLI family zinc finger 1): ExTRI2; PMID 32859041
